Organism: Aliivibrio fischeri (strain ATCC 700601 / ES114) (Vibrio fischeri)

Member: S-adenosylmethionine:tRNA ribosyltransferase-isomerase, gene queA (VF_1970), UniProt Q5E3D1, EC 2.4.99.17
  7-aminomethyl-7-carbaguanosine(34) in tRNA + S-adenosyl-L-methionine = epoxyqueuosine(34) in tRNA + adenine + L-methionine + 2 H(+) [RHEA:32155]
  Location: Cytoplasm
  Evidence for the pathway: by sequence model
Member: NADPH-dependent 7-cyano-7-deazaguanine reductase, gene queF (VF_0598), UniProt Q5E7A3, EC 1.7.1.13
  7-aminomethyl-7-carbaguanine + 2 NADP(+) = 7-cyano-7-carbaguanine + 2 NADPH + 3 H(+) [RHEA:13409]
  Location: Cytoplasm
  Function: Catalyzes the NADPH-dependent reduction of 7-cyano-7-deazaguanine (preQ0) to 7-aminomethyl-7-deazaguanine (preQ1).
  Evidence for the pathway: by sequence model
Member: Epoxyqueuosine reductase, gene queG (VF_2328), UniProt Q5E2C3, EC 1.17.99.6
  epoxyqueuosine(34) in tRNA + AH2 = queuosine(34) in tRNA + A + H2O [RHEA:32159]
  Cofactors: cob(II)alamin, [4Fe-4S] cluster
  Location: Cytoplasm
  Evidence for the pathway: by sequence model
Member: Queuine tRNA-ribosyltransferase, gene tgt (VF_1969), UniProt Q5E3D2, EC 2.4.2.29
  7-aminomethyl-7-carbaguanine + guanosine(34) in tRNA = 7-aminomethyl-7-carbaguanosine(34) in tRNA + guanine [RHEA:24104]
  Cofactors: Zn(2+)
  Evidence for the pathway: by sequence model

Pathway: tRNA-queuosine biosynthesis (trna modification) in Aliivibrio fischeri (strain ATCC 700601 / ES114) (Vibrio fischeri).
